superpathway of demethylmenaquinol-6 biosynthesis I

Source: MetaCyc pathway diagram

Identifier: PWY-5860

Processes:
1. chorismate <=> isochorismate
   catalysed by: PchA; salicylate synthase; isochorismate synthase [chloroplast]; isochorismate synthase; DhbC; MenF; VibC; MenF (needs or is activated by Mg2+) (inhibited by 2-mercaptoethanol, N-ethylmaleimide, L-dithiothreitol); EntC
2. H+ + isochorismate + 2-oxoglutarate => CO2 + 2-succinyl-5-enolpyruvoyl-6-hydroxy-3-cyclohexene-1-carboxylate
   catalysed by: MenD (needs or is activated by Mg2+, Mn2+, thiamine diphosphate) (inhibited by tetrahydrothiamine diphosphate); MenD; 2-succinyl-5-enolpyruvyl-6-hydroxy-3-cyclohexene-1-carboxylate synthase; AT1G68890 [chloroplast]
3. 2-succinyl-5-enolpyruvoyl-6-hydroxy-3-cyclohexene-1-carboxylate => (1R,6R)-6-hydroxy-2-succinylcyclohexa-2,4-diene-1-carboxylate + pyruvate
   catalysed by: MenH; AT1G68890 [chloroplast]
4. (1R,6R)-6-hydroxy-2-succinylcyclohexa-2,4-diene-1-carboxylate => 2-succinylbenzoate + H2O
   catalysed by: AT1G68890 [chloroplast]; MenC; O-succinylbenzoate synthase
5. 2-succinylbenzoate + ATP + coenzyme A => AMP + 4-(2'-carboxyphenyl)-4-oxobutyryl-CoA + diphosphate
   catalysed by: MenE; MenE (needs or is activated by Mg2+) (inhibited by Hg2+, Fe2+, diethylpyrocarbonate); O-succinylbenzoate-CoA ligase
6. H+ + 4-(2'-carboxyphenyl)-4-oxobutyryl-CoA => 1,4-dihydroxy-2-naphthoyl-CoA + H2O
   catalysed by: MenB; MenB (needs or is activated by hydrogencarbonate) (inhibited by 1,4-dihydroxy-2-naphthoyl-CoA, nitrate)
7. H2O + 1,4-dihydroxy-2-naphthoyl-CoA => H+ + coenzyme A + 2-carboxy-1,4-naphthoquinol
   catalysed by: DHNA-CoA thioesterase [peroxisome]; AT1G68890 [chloroplast]; 1,4-dihydroxy-2-naphthoyl-CoA hydrolase; MenI
8. (2E,6E)-farnesyl diphosphate + 3 IPP => 3 diphosphate + all-trans-hexaprenyl diphosphate
   catalysed by: hexaprenyl diphosphate synthase (hexaprenyl diphosphate synthase component B, hexaprenyl diphosphate synthase component A); hexaprenyl-diphosphate synthase; hexaprenyl diphosphate synthase
9. 2-carboxy-1,4-naphthoquinol + all-trans-hexaprenyl diphosphate + H+ => CO2 + demethylmenaquinol-6 + diphosphate
